L-lysine biosynthesis via DAP pathway in Rickettsia prowazekii (strain Madrid E)

Class: Amino-acid biosynthesis

Sub-pathway: (S)-tetrahydrodipicolinate from L-aspartate
Step 1 of 4: Aspartokinase, gene lysC (RP753), UniProt Q9ZCI7, EC 2.7.2.4
  L-aspartate + ATP = 4-phospho-L-aspartate + ADP [RHEA:23776]
Step 2 of 4: Aspartate-semialdehyde dehydrogenase, gene asd (RP316), UniProt Q9ZDL2, EC 1.2.1.11
  L-aspartate 4-semialdehyde + phosphate + NADP(+) = 4-phospho-L-aspartate + NADPH + H(+) [RHEA:24284]
  Function: Catalyzes the NADPH-dependent formation of L-aspartate-semialdehyde (L-ASA) by the reductive dephosphorylation of L-aspartyl-4-phosphate.
  Evidence for the pathway: by sequence model
Step 3 of 4: 4-hydroxy-tetrahydrodipicolinate synthase, gene dapA (RP429), UniProt O05969, EC 4.3.3.7
  L-aspartate 4-semialdehyde + pyruvate = (2S,4S)-4-hydroxy-2,3,4,5-tetrahydrodipicolinate + H2O + H(+) [RHEA:34171]
  Location: Cytoplasm
  Evidence for the pathway: by sequence model
Step 4 of 4: 4-hydroxy-tetrahydrodipicolinate reductase, gene dapB (RP148), UniProt Q9ZE14, EC 1.17.1.8
  (S)-2,3,4,5-tetrahydrodipicolinate + NAD(+) + H2O = (2S,4S)-4-hydroxy-2,3,4,5-tetrahydrodipicolinate + NADH + H(+) [RHEA:35323]
  (S)-2,3,4,5-tetrahydrodipicolinate + NADP(+) + H2O = (2S,4S)-4-hydroxy-2,3,4,5-tetrahydrodipicolinate + NADPH + H(+) [RHEA:35331]
  Location: Cytoplasm
  Evidence for the pathway: by sequence model

Sub-pathway: LL-2,6-diaminopimelate from (S)-tetrahydrodipicolinate (succinylase route)
Step 1 of 3: 2,3,4,5-tetrahydropyridine-2,6-dicarboxylate N-succinyltransferase, gene dapD (RP194), UniProt Q9ZDX0, EC 2.3.1.117
  (S)-2,3,4,5-tetrahydrodipicolinate + succinyl-CoA + H2O = (S)-2-succinylamino-6-oxoheptanedioate + CoA [RHEA:17325]
  Location: Cytoplasm
  Evidence for the pathway: by sequence model
Step 3 of 3: Succinyl-diaminopimelate desuccinylase, gene dapE (RP874), UniProt Q9ZC93, EC 3.5.1.18
  N-succinyl-(2S,6S)-2,6-diaminopimelate + H2O = (2S,6S)-2,6-diaminopimelate + succinate [RHEA:22608]
  Cofactors: Zn(2+), Co(2+)
  Function: Catalyzes the hydrolysis of N-succinyl-L,L-diaminopimelic acid (SDAP), forming succinate and LL-2,6-diaminopimelate (DAP), an intermediate involved in the bacterial biosynthesis of lysine and meso-diaminopimelic acid, an essential component of bacterial cell walls.
  Evidence for the pathway: by sequence model

Sub-pathway: DL-2,6-diaminopimelate from LL-2,6-diaminopimelate
Step 1 of 1: Diaminopimelate epimerase, gene dapF (RP415), UniProt Q9ZDB7, EC 5.1.1.7
  (2S,6S)-2,6-diaminopimelate = meso-2,6-diaminopimelate [RHEA:15393]
  Location: Cytoplasm
  Function: Catalyzes the stereoinversion of LL-2,6-diaminopimelate (L,L-DAP) to meso-diaminopimelate (meso-DAP), a precursor of L-lysine and an essential component of the bacterial peptidoglycan.
  Evidence for the pathway: by sequence model
